One subsystem of OptFlux repository model iCA1273, a genome-scale metabolic model of an organism that the file does not name: 8 reactions and 2 genes.

- Undecaprenyl diphospho N acetyl glucosamine + GDP D mannose → mannosyl N acetylglucosamyl undecaprenyl diphosphate + GDP in the cytosol. mannosyltransferase I LPS O6 antigen biosynthesis, no gene assigned.
- mannosyl N acetylglucosamyl undecaprenyl diphosphate + GDP D mannose → mannosyl mannosyl N acetylglucosamyl undecaprenyl diphosphate + GDP in the cytosol. mannosyltransferase II LPS O6 antigen biosynthesis, no gene assigned.
- mannosyl mannosyl N acetylglucosamyl undecaprenyl diphosphate + UDP N acetyl D galactosamine → N acetylgalactosamyl mannosyl mannosyl N acetylglucosamyl undecaprenyl diphosphate + UDP in the cytosol. galactosyltransferase I LPS O6 antigen biosynthesis, no gene assigned.
- N acetylgalactosamyl mannosyl mannosyl N acetylglucosamyl undecaprenyl diphosphate + UDPglucose → O6 antigen undecaprenyl diphosphate + UDP in the cytosol. glucosyltransferase I LPS O16 antigen biosynthesis, no gene assigned.
- O6 antigen undecaprenyl diphosphate [cytosol] → O6 antigen undecaprenyl diphosphate [periplasm]. O6 antigen flippase cytoplasm to periplasm, encoded by ECW_m2198.
- 2 O6 antigen undecaprenyl diphosphate → H+ + O6 antigen x2 undecaprenyl diphosphate + Undecaprenyl diphosphate in the periplasm. O6 antigen polymerase periplasm, encoded by ECW_m2187.
- O6 antigen x2 undecaprenyl diphosphate + O6 antigen undecaprenyl diphosphate → H+ + O6 antigen x3 undecaprenyl diphosphate + Undecaprenyl diphosphate in the periplasm. O6 antigen polymerase periplasm, encoded by ECW_m2187.
- O6 antigen x3 undecaprenyl diphosphate + O6 antigen undecaprenyl diphosphate → H+ + O6 antigen x4 undecaprenyl diphosphate + Undecaprenyl diphosphate in the periplasm. O6 antigen polymerase periplasm, encoded by ECW_m2187.

Genes: ECW_m2198, ECW_m2187

Subsystem: O6 antigen synthesis